Organism: Mus musculus
Source: miRTarBase
Content: experimentally tested microRNA to target interactions; genes are those of the organism named

Weak evidence from HITS-CLIP聽, PMID 24038734 (1):
Vav3

microRNA: hsa-miR-4518
